MNXR131404: 3(or 17)alpha-hydroxysteroid dehydrogenase

Reaction: epitestosterone (MNXM1363893) + NADP(+) (MNXM5) = H(+) (MNXM1) + androst-4-ene-3,17-dione (MNXM730402) + NADPH (MNXM738702)
Mass and charge balanced.
EC numbers: 1.1.1; 1.1.1.209 (3(or 17)alpha-hydroxysteroid dehydrogenase)

The same reaction in each source database:
- SABIO-RK 12600: H+ + NADPH + Androst-4-ene-3,17-dione = NADP+ + Epitestosterone
